A KEGG ortholog group

Reactions catalysed:
Nigerose + Orthophosphate <=> D-Glucose + beta-D-Glucose 1-phosphate (R09941)

Functional classification:
KEGG Orthology (KO) > Not Included in Pathway or Brite > Unclassified: metabolism > Enzymes with EC numbers
Enzymes > 2. Transferases > 2.4  Glycosyltransferases > 2.4.1  Hexosyltransferases > 2.4.1.279  this ortholog

The ortholog described above: nigerose phosphorylase
KEGG ortholog K18783
EC: 2.4.1.279

Cross-references:
CAZy: GH65

References:
Nihira T et al. Discovery of nigerose phosphorylase from Clostridium phytofermentans. Appl Microbiol Biotechnol 93:1513-22 (2012) PMID:21808968
